Reaction: H2O + GLLG <-> hydrolyzed GLLG (SABIO-RK)

Bacteroides ovatus: beta-glucosidase (EC 3.2.1.21), BACOVA_02644 (A7LXS8). Source: A discrete genetic locus confers xyloglucan metabolism in select human gut Bacteroidetes (PMID 24463512).
  - GLLG + H2O => hydrolyzed GLLG
  values for wildtype BoGH3A His-tagged, pH 7.6, 37.0 °C: kcat/Km(GLLG) 150 M^-1 s^-1